Naringin chalcone (cpd15129) in ModelSEED biochemistry

formula C27H32O14, charge 0, mass 580.0; SMILES C[C@@H]1O[C@@H](O[C@H]2[C@H](Oc3cc(O)c(C(=O)/C=C/c4ccc(O)cc4)c(O)c3)O[C@H](CO)[C@@H](O)[C@@H]2O)[C@H](O)[C@H](O)[C@H]1O; InChIKey IXVXIWLKOMVSFY-GOZPEMRWSA-N

KEGG C16423

Formed in:
- 4-Coumarate => Naringin chalcone (rxn07813)
Consumed in:
- Naringin chalcone => Naringin (rxn07814)